mRNA Processing
Organism: Canis familiaris. WikiPathways WP1142.
This pathway was inferred from Homo sapiens pathway WP411 (r95128)] with a 88.0% conversion rate.
Classified as: spliceosome pathway; transcription pathway

This process describes the conversion of precursor messenger RNA into mature messenger RNA (mRNA). 
The pre-mRNA molecule undergoes three main modifications. These modifications are 5' capping, 3' polyadenylation, and RNA splicing, which occur in the cell nucleus before the RNA is translated.

5' Capping: Capping of the pre-mRNA involves the addition of 7-methylguanosine (m7G) to the 5' end. The cap protects the 5' end of the primary RNA transcript from attack by ribonucleases that have specificity to the 3'5' phosphodiester bonds.

3' Processing: The pre-mRNA processing at the 3' end of the RNA molecule involves cleavage of its 3' end and then the addition of about 200 adenine residues to form a poly(A) tail. As the poly(A) tails is synthesised, it binds multiple copies of poly(A) binding protein, which protects the 3'end from ribonuclease digestion.

Splicing: RNA splicing is the process by which introns, regions of RNA that do not code for protein, are removed from the pre-mRNA and the remaining exons connected to re-form a single continuous molecule. 

Description adapted from Wikipedia: http://en.wikipedia.org/wiki/Post-transcriptional_modification

Pathway adapted from http://www.reactome.org.

Steps of the pathway:
- 3' leads to 3'; 5'
- 3'; 5' leads to 5'
- iPo; Primary RNA transcript; 3'; Rngtt (capping enzyme); Rnmt (methyltransferase); 5'; 5'; 3'; 5'; Polr2a leads to 5' G cap; pre-mRNA; hnRNPs; 3'
- 5' G cap; pre-mRNA; hnRNPs; 3' leads to U2 snRNP
- (PRPF4, U4 snRNA, SSFA1 (LOC609886)) -- snRNP Sm core complex
- (Rnu6 RNA, SSFA1 (LOC609886), PRPF4, LSM2) -- snRNP Sm core complex
- (PRPF6, SNRNP40, U5 snRNA, TXNL4A) -- snRNP Sm core complex
- (SSFA1 (LOC609886), LSM2, PRPF8, EFTUD2) -- snRNP Sm core complex
- SR-binding sites leads to Regulation of Alternative Splicing
- Kinases Phosphorylating RS domains? leads to SR-kinases
- CA leads to CA

Also drawn, without a connecting line: (U2AF1, U2AF2); (SF3A2, SF3A1, SF3A3); (SF3B5, SF3B3, SF3B2, SF3B4, SF3B1); (SRSF9, SRSF1, SRSF6, SRSF3, SRSF2, SRSF5, SRSF7); (SNRPA1, SNRPB2); (RNGTT, SUPT5H, POLR2A, RNMT (MC5R)); (SNRPD3, SNRPD1, SNRPD2, SNRPF, SNRPE, SNRPG, SNRPB); (CSTF3, CSTF2, CSTF2T, CSTF1); (HNRNPM, HNRPA1, HNRNPA2B1, HNRNPR, HNRNPH2, HNRNPU, HNRPA3P1, HNRPK, HNRNPD, HNRNPAB, HNRPC (LOC480188), HNRPL (HNRNPL), RBMX, HNRNPH1); (NCBP2 (PIGZ), NCBP1); (CPSF3, CPSF4, CPSF2, CPSF1); (U1 snRNA, SNRNP70, SNRPA); NUDT21; PABPN1 (BCL2L2); CLP1; PAPOLA; DHX9; FUS; RBM5; METTL3; NSEP1 (YBX1); CD2BP2; SUGP1; SMC1A; RNU2; SRSF4; CDC40; ATP; DNAJC8; DHX38; PRPF8; PHF5A; PTBP1; CLK1; DDX1; DICER1; CLK2; DDX20; CLK3; DHX8; PRPF18; CLK4; DHX15; CELF1; PRPF4B (PRP4K); DHX16; RBM39; SRPK1; NONO; SRPK2; XRN2; BRUNOL4; PSKH1; SPOP; CELF2; PRPF3; PTBP2; PRPF40A; PPM1G; RBM17; PRMT1; LSM7; SFSWAP; PRMT2; SNRPN; TRA2B; PCBP2; NXF1; SREK1; SFPQ; SUGP2; CLASRP; TMED10; RNPS1; FUSIP1; SRRM1; SRP54

Gene products (122): PRPF4, SNRPA1, RBM17, SNRPD3, PIGZ, DNAJC8, RNGTT, SNRPD1, SF3A2, SNRPD2, XRN2, DHX16, HNRNPM, HNRPA1, CELF2, SPOP, HNRNPA2B1, PHF5A, SF3B5, HNRNPR, PRPF6, YBX1, SRSF9, SUGP1, LOC609886, SF3B3, PRPF40A, PSKH1, SNRPB2, HNRNPH2, SNRNP40, HNRNPU, PCBP2, LSM7, DDX1, SRPK1, U2AF1, TRA2B, SRPK2, SUPT5H, SRP54, PRP4K, CELF1, SRSF1, CLP1, SNRPF, METTL3, SRSF6, NXF1, SF3B2, SFPQ, RBM5, PRPF3, CSTF3, PAPOLA, HNRNPD, CPSF3, HNRNPAB, CLASRP, POLR2A, DICER1, BCL2L2, PRMT1, CPSF4, SFSWAP, SRSF3, SF3A1, CD2BP2, LSM2, TMED10, CPSF2, CPSF1, SRSF2, PPM1G, NUDT21, SF3B4, CSTF2, DHX38, LOC480188, SREK1, SRSF4, CLK2, PRPF8, SF3A3, SNRPN, CLK4, SF3B1, PRMT2, DDX20, NONO, SRSF5, PRPF18, CSTF2T, PTBP1, CSTF1, HNRNPL, U2AF2, SRSF7, DHX9, SUGP2, SRRM1, MC5R, SNRPE, CDC40, SNRPG, RBMX, SNRPB, SMC1A, SNRNP70, TXNL4A, NCBP1, DHX8, CLK1, CLK3, PTBP2, EFTUD2, RBM39, SNRPA, HNRNPH1, FUS, RNPS1, DHX15

Small molecules: GMP (CAS 85-32-5), ATP (CAS 1927-31-7)

Diagram labels: Note: New participating members shown at each step; right click on blue text for detailed information; (1); mRNA Capping; (2); Processing of Intron-Containing Pre-mRNA; (3); mRNA 3'-end processing; CPSF; CstF; (2c); mRNA splicing (major pathway); CF I; Poly(A)-binding protein II; Formation of the Spliceosomal E complex; CF II; U1 snRNP; Poly(A) polymerase alpha; (2a); Internal methylation of mRNA; U2AF; RNA helicase A; Cap Binding; Serine/Argenine Rich Proteins(SR); Additional Factors; mRNA polyadenylation; Cleavage of mRNA at the 3'-end; Methylation of mRNA; snRNP Sm core complex; Cleavage at the 3'-Splice-Site and Exon Ligation; Poly(A)pb II; Poly(A) pol; (2b); Formation of pre-mRNPs; degraded; heterogeneous nuclear ribonucleoproteins; exon 1; exon 2; AAAAAAA; Spt5; Formation of the Spliceosomal A complex; YYYY; U2 snRNP; SR-proteins; U2 snRNPs; splicing factor SF3B; CFI; splicing factor SF3A; RNA helicase; SF3b14b; Accessory Proteins; SR protein kinases; splicesome associated helicases; RNAi pathway; Formation of the Spliceosomal B complex; U4:U5:U6 tri-snRNP complex; Lariat Formation and 5'-Splice Site Cleavage; Misc.; U4 snRNP; U6 snRNP; U5 snRNP; mRNA splice site selection; SR protein phosphatases; Formation of the active Spliceosomal C complex; hnRNP regulators; Additional SR proteins; U4/U6; SR-binding sites; Putative Alternative Splicing Regulators; SR-phosphatases; intron; Formation of the Spliceosomal C complex; SR-repressor proteins
Notes on components:
- U4 snRNA: GenBank sequence: M10328, M18004
- Rnu6 RNA: GenBank sequence: M10329
- SRSF9: PMID: 12738786, PMID: 12024014 (associated with hnRNP A1 splicing)
- SUGP1: inferred from: SURP 2, G patch protein, UniProt:O60378
- PSKH1: PMID: 12466556
- SRPK1: PMID: 12773558
- SRPK2: PMID: 12773558
- SRP54: PMID: 14729963
- SRSF1: Antagonist splicing factor
- U5 snRNA: GenBank sequence: AB021173
- U1 snRNA: GenBank sequence: J00645
- FUSIP1: FUSI MOUSE PMID: 11684676
- RNU2: GenBank sequence: K00027
- PPM1G: PMID: 12773558
- SREK1: PMID: 14559993. SRrp86 is a unique member of the SR protein superfamily containing one RNA recognition motif and two serine-arginine (SR)-rich domains separated by an unusual glutamic acid-lysine (EK)-rich region. Previously, we showed that SRrp86 could regulate alternative splicing by both positively and negatively modulating the activity of other SR proteins and that the unique EK domain could inhibit both constitutive and alternative splicing. These functions were most consistent with the model in which SRrp86 functions by interacting with and thereby modulating the activity of target proteins. To identify the specific proteins that interact with SRrp86, we used a yeast two-hybrid library screen and immunoprecipitation coupled to mass spectrometry. We show that SRrp86 interacts with all of the core SR proteins, as well as a subset of other splicing regulatory proteins, including SAF-B, hnRNP G, YB-1, and p72. In contrast to previous results that showed activation of SRp20 by SRrp86, we now show that SAF-B, hnRNP G, and 9G8 all antagonize the activity of SRrp86. Overall, we conclude that not only does SRrp86 regulate SR protein activity but that it is, in turn, regulated by other splicing factors to control alternative splice site selection.
- RNPS1: PMID: 14729963
References:
- Carmody SR et al. (2009) mRNA nuclear export at a glance. J Cell Sci. PMID 19494120